EC 1.8.3.7: formylglycine-generating enzyme (BRENDA) (part 1 of 2)
Reaction: a [sulfatase]-L-cysteine + O2 + 2 a thiol = a [sulfatase]-3-oxo-L-alanine + hydrogen sulfide + a disulfide + H2O
Class: Oxidoreductases > Acting on a sulfur group of donors > With oxygen as acceptor
Synonyms: AtsB, C-alpha-formylglycine-generating enzyme 1, Calpha-formylglycine-generating enzyme, Calpha-formylglycine-generating enzyme 1, FGE, FGly-generating enzyme, formylglycine generating enzyme, sulfatase-modifying factor 1, SUMF1

Protein:
- Bos taurus, Mycolicibacterium smegmatis, Mycolicibacterium smegmatis DSM 43465, Thermomonospora curvata, Thermomonospora curvata DSM 43183, Klebsiella pneumoniae, Klebsiella pneumoniae ATCC 700721D, Homo sapiens, Mycobacterium tuberculosis, Mycobacterium tuberculosis H37Rv, Streptomyces coelicolor, Streptomyces coelicolor ATCC BAA-471 [Dierks 2003a, Knop 2015, Fey 2001, Meury 2017, Grove 2008, Knop 2017a, Knop 2017b, Bojarova 2008, Takakusaki 2005, Carlson 2008b, Meshach Paul 2017, Krueger 2018, Boschanski 2021, Krueger 2019]
- Rv0712 (I6Y8I5); Mycobacterium tuberculosis, Mycobacterium tuberculosis H37Rv [Carlson 2008a]
- SCO7548 (Q9F3C7); Thermomonospora curvata, Streptomyces coelicolor, Streptomyces coelicolor M145, Streptomyces coelicolor ATCC BAA-471 [Knop M.; Dang 2017, Carlson 2008a, Holder 2015, Appel 2019]
- SUMF1 (Q8NBK3); Homo sapiens [Dierks 2003b, Dierks 2005a, Roeser 2007, Dierks 2005b, Schlotawa 2013, Gande 2008, Peng 2015, Schlotawa 2008, Mariappan 2005, Dickmanns 2005, Mariappan 2008a, Mariappan 2008b, Ennemann 2013, Holder 2015, Roeser 2006, Boschanski 2021, Krueger 2019]
- Tcur_0054 (D1ADF2); Thermomonospora curvata, Thermomonospora curvata ATCC 19995 [Miarzlou 2019]

Natural substrates and products:
- a [sulfatase]-L-cysteine + O(2) + a thiol -> a [sulfatase]-3-oxo-L-alanine + hydrogen sulfide + a disulfide + H2O; Homo sapiens [Roeser 2007, Dierks 2005b]
- a [sulfatase]-L-cysteine + O2 + a thiol -> a [sulfatase]-3-oxo-L-alanine + hydrogen sulfide + a disulfide + H2O; Klebsiella pneumoniae, Klebsiella pneumoniae ATCC 700721D, Thermomonospora curvata, Homo sapiens [Grove 2008, Knop 2017b, Bojarova 2008, Schlotawa 2013, Gande 2008, Takakusaki 2005, Schlotawa 2008, Mariappan 2005, Dickmanns 2005, Mariappan 2008a, Mariappan 2008b, Ennemann 2013, Meshach Paul 2017, Roeser 2006]

Substrates and products:
- low activity with Abz-SALSSPTRA-NH2; Thermomonospora curvata [Knop 2017a]
- no activity with NH2-Tyr-Tyr-Thr-Ser-Pro-Met-Ala-Ala-Pro-Ala-Arg-Ser-Met-Leu-Leu-Thr-Gly-Asn-COOH; Klebsiella pneumoniae, Klebsiella pneumoniae ATCC 700721D [Grove 2008]
- [arylsulfatase A]-L-cysteine69 + O2 + reduced acceptor -> [arylsulfatase A]-Calpha-formylglycine69 + hydrogen sulfide + acceptor; Bos taurus [Fey 2001]
- a [sulfatase]-L-cysteine + O(2) + a thiol -> a [sulfatase]-3-oxo-L-alanine + hydrogen sulfide + a disulfide + H2O; Homo sapiens [Dierks 2005b]
- a [sulfatase]-L-cysteine + O2 + 2 a thiol -> a [sulfatase]-3-oxo-L-alanine + hydrogen sulfide + a disulfide + H2O (almost exclusively converts the cysteine within the CTPSR motif); Mycobacterium tuberculosis [Krueger 2018]
- a [sulfatase]-L-cysteine + O2 + 2 a thiol -> a [sulfatase]-3-oxo-L-alanine + hydrogen sulfide + a disulfide + H2O (preference of the enzyme for CXPXR-type motifs); Mycobacterium tuberculosis, Homo sapiens [Krueger 2019]
- Abz-ATTPLCGPSRASILSGR + O2 + reduced dithiothreitol -> ? + hydrogen sulfide + oxidized dithiothreitol + H2O; Thermomonospora curvata, Thermomonospora curvata ATCC 19995 [Miarzlou 2019]
- Abz-SAL-3-oxo-L-Ala-SPTRA-NH2 + O2 + hydrogen sulfide + oxidized dithiothreitol -> ?; Thermomonospora curvata [Knop 2017a, Knop 2017b]
- Abz-SALCSPTRA-NH2 + O2 + reduced dithiothreitol -> Abz-SAL-3-oxo-L-Ala-SPTRA-NH2 + H2O + hydrogen sulfide + oxidized dithiothreitol; Mycolicibacterium smegmatis, Thermomonospora curvata, Mycolicibacterium smegmatis DSM 43465, Thermomonospora curvata DSM 43183, Mycobacterium tuberculosis, Mycobacterium tuberculosis H37Rv [Knop 2015, Knop M.; Dang 2017, Carlson 2008a]
- Ac-AL-3-oxo-L-Ala-TPSRGSLFTGR-NH2 + hydrogen sulfide + oxidized dithiothreitol + H2O -> ?; Homo sapiens, Streptomyces coelicolor [Holder 2015]
- Ac-EQSCTAGRAAFITGQGLCTPSRAG-NH2 + O2 + a thiol -> ? (accepts the sequence CTPSR. The human enzyme strictly convertes proline-containing aldehyde tags, either in vivo or in vitro, whereas in the presence of copper, the enzyme fom Streptomyces coelicolor and Mycobacterium tuberculosis tolerate proline-to-alanine substitutions in the core motif); Mycobacterium tuberculosis, Streptomyces coelicolor [Boschanski 2021]
- Ac-EQSCTAGRAAFITGQGLCTPSRAG-NH2 + O2 + reduced dithiothreitol -> ? + hydrogen sulfide + oxidized dithiothreitol + H2O (accepts the sequence CTPSR. The human enzyme strictly converts proline-containing aldehyde tags, either in vivo or in vitro, whereas in the presence of copper, the enzyme fom Streptomyces coelicolor and Mycobacterium tuberculosis tolerate proline-to-alanine substitutions in the core motif); Homo sapiens [Boschanski 2021]
- Ac-LCSPSRGSLFTGR-NH2 + O2 + reduced dithiothreitol -> Ac-L-3-oxo-L-Ala-SPSRGSLFTGR-NH2 + H2O + hydrogen sulfide + oxidized dithiothreitol; Streptomyces coelicolor, Streptomyces coelicolor M145 [Carlson 2008a]
- AC-MTDFYVPVSLCTPSRAALLTGRS-amide + O2 + reduced dithiothreitol -> AC-MTDFYVPVSL-3-oxo-Ala-TPSRAALLTGRS-amide + H2O + hydrogen sulfide + oxidized dithiothreitol; Bos taurus [Dierks 2003a]
- acetyl-MTDFYVPVSLCTPSRAALLTGRS-amide + O2 + dithiothreitol -> ?; Homo sapiens [Peng 2015]
- acetyl-Tyr-Tyr-Thr-Ser-Pro-Met-3-oxo-Ala-Ala-Pro-Ala-Arg-Ser-Met-Leu-Leu-Thr-Gly-Asn-COOH + O2 + dithionite -> ?; Klebsiella pneumoniae, Klebsiella pneumoniae ATCC 700721D [Grove 2008]
- LCSPSRGSLFTGR + O2 + dithiothreitol -> leucyl-formylglycyl-SPSRGSLFTGR + ?; Streptomyces coelicolor, Streptomyces coelicolor ATCC BAA-471 [Carlson 2008b]
- LCSPSRGSLFTGR + O2 + dithiothreitol -> leucyl-formylglycyl-SPSRGSLFTGR + sulfide + oxidized dithiothreitol + H2O; Mycobacterium tuberculosis, Mycobacterium tuberculosis H37Rv [Carlson 2008b]
- NH2-Tyr-Tyr-Thr-Ser-Pro-Met-3-oxo-Ala-Ala-Pro-Ala-Arg-Ser-Met-Leu-Leu-Thr-Gly-Asn-COOH + O2 + dithionite -> ?; Klebsiella pneumoniae, Klebsiella pneumoniae ATCC 700721D [Grove 2008]
- NH2-Tyr-Tyr-Thr-Ser-Pro-Met-Cys-Ala-Pro-Ala-Arg-Ser-Met-Leu-Leu-Thr-Gly-Asn-COOH + O2 + dithionite -> ?; Klebsiella pneumoniae, Klebsiella pneumoniae ATCC 700721D [Grove 2008]

Cofactors:
- the enzyme is cofactor-independent; Homo sapiens [Bojarova 2008]
- [4Fe-4S]-center (the enzyme contains three [4Fe-4S] clusters); Klebsiella pneumoniae [Grove 2008]

Metals and ions:
- no metal cofactor detected; Mycobacterium tuberculosis, Streptomyces coelicolor [Carlson 2008a]
- the enzyme does not require a divalent cation; Mycobacterium tuberculosis [Carlson 2008b]
- Ca2+ (activation); Bos taurus [Fey 2001]
- Ca2+ (contains two Ca2+ ions); Homo sapiens [Mariappan 2008b]
- Ca2+ (the enzyme requires a Ca2+ ion); Streptomyces coelicolor [Carlson 2008b]
- Ca2+ contains 2 Ca2+ ions; Homo sapiens [Dierks 2005b]
- Cu(I) (the enzyme (FGE) mediates O2-activation and hydrogen-atom abstraction in an active site that contains Cu(I) coordinated to two cysteine residues. The 1.04 A crystal structure of the enzyme in complex with copper and a cysteine-containing peptide substrate unveils a network of four crystallographic waters and two active site residues that form a highly acidic O2-binding pocket juxtaposed to the trigonal planar tris-cysteine coordinated Cu(I) center); Thermomonospora curvata [Miarzlou 2019]
- Cu(I) (the enzyme binds the substrate directly at a mononuclear Cu(I) center to initiate O2 activation. The copper atom is coordinated by two active-site cysteine residues in a nearly linear geometry); Streptomyces coelicolor [Appel 2019]
- Cu+ (CuSO4 and CuCl are almost equally efficient); Mycolicibacterium smegmatis, Thermomonospora curvata [Knop 2015]
- Cu+ (copper-metalloenzyme, one equivalent of Cu+ per acive site. No other transition metals can replace copper); Thermomonospora curvata [Knop M.; Dang 2017]
- Cu+ (required); Thermomonospora curvata [Knop 2017a]
- Cu2+ (0.002 mM used in assay conditions); Thermomonospora curvata [Knop 2017b]
- Cu2+ (CuSO4 and CuCl are almost equally efficient); Mycolicibacterium smegmatis, Thermomonospora curvata [Knop 2015]
- Cu2+ (dependent on); Thermomonospora curvata [Meury 2017]
- Cu2+ (the enzyme contains a copper cofactor. The purified enzyme requires preactivation with copper); Homo sapiens, Streptomyces coelicolor [Holder 2015]

Activators (+):
- cysteamine; Thermomonospora curvata [Knop M.; Dang 2017]
- dithiothreitol; Thermomonospora curvata [Knop M.; Dang 2017]
- GSH (1 mM, activation); Bos taurus [Fey 2001]
- O2 (for maximal activity the enzyme requires an O2 concentration of 9% (0.105 mM)); Homo sapiens [Peng 2015]

Inhibitors (-):
- proprotein convertases like furin, PACE4, and PC5a process and thereby inactivate formylglycine-generating enzyme; Homo sapiens [Ennemann 2013]
- Cu2+ (Cu2+-treated enzyme converts both cysteine motifs (CTPSR and CTAGR)); Mycobacterium tuberculosis, Streptomyces coelicolor [Boschanski 2021]
- Cu2+ (the substrate specificity for the cysteine motifs CTPS is not changed upon addition of the cofactor copper); Homo sapiens [Boschanski 2021]
- GSSG (1 mM, inhibition); Bos taurus [Fey 2001]
- PVSLCTPSRAALLTGR; Bos taurus [Fey 2001]

IC50:
- 0.000134 mM for PVSLCTPSRAALLTGR (pH 7.5, 37°C); Bos taurus [Fey 2001]

KM:
- 0.1 mM for Abz-SAL-3-oxo-L-Ala-SPTRA-NH2 (mutant C187A/C231A/Y273F/C284S/C298A, at pH 8.0 and 25°C); Thermomonospora curvata [Knop 2017b]
- 0.21 mM for Abz-SAL-3-oxo-L-Ala-SPTRA-NH2 (mutant C187A/C231A/C284S/C298A, at pH 8.0 and 25°C); Thermomonospora curvata [Knop 2017b]
- 0.23 mM for Abz-SAL-3-oxo-L-Ala-SPTRA-NH2 (mutant C187A/C231A/C284S/C298A, at pH 8.0, temperature not specified in the publication); Thermomonospora curvata [Knop 2017a]
- 0.23 mM for Abz-SALCSPTRA-NH2 (mutant enzyme C187A/C231A/C284S/C298A, 25掳C, 5 mM DTT, 50 mM EDTA, 50 mM NaCl, and 50 mM Tris路HCl, 0.005 mM CuSO4, pH 8.0); Thermomonospora curvata [Knop M.; Dang 2017]
- 0.28 mM for Abz-SAL-3-oxo-L-Ala-SPTRA-NH2 (mutant C187A/C284S/C298A, at pH 8.0 and 25°C); Thermomonospora curvata [Knop 2017b]
- 0.39 mM for Abz-ATTPLCGPSRASILSGR (pH 8.0, 25°C, mutant enzyme W228F); Thermomonospora curvata [Miarzlou 2019]
- 0.5 mM for Abz-SAL-3-oxo-L-Ala-SPTRA-NH2 (mutant Y273F, at pH 8.0 and 25°C); Thermomonospora curvata [Knop 2017b]
- 0.52 mM for Abz-ATTPLCGPSRASILSGR (pH 8.0, 25°C, mutant enzyme S266A); Thermomonospora curvata [Miarzlou 2019]
- 0.52 mM for Abz-SAL-3-oxo-L-Ala-SPTRA-NH2 (mutant S266A, at pH 8.0, temperature not specified in the publication); Thermomonospora curvata [Knop 2017a]
- 0.52 mM for Abz-SALCSPTRA-NH2 (mutant enzyme S266A, 25掳C, 5 mM DTT, 50 mM EDTA, 50 mM NaCl, and 50 mM Tris路HCl, 0.005 mM CuSO4, pH 8.0); Thermomonospora curvata [Knop M.; Dang 2017]
- 0.53 mM for Abz-ATTPLCGPSRASILSGR (pH 8.0, 25°C, wild-type enzyme); Thermomonospora curvata [Miarzlou 2019]
- 0.55 mM for Abz-SAL-3-oxo-L-Ala-SPTRA-NH2 (wild type enzyme, at pH 8.0 and 25°C); Thermomonospora curvata [Knop 2017b]
- 0.58 mM for Abz-SAL-3-oxo-L-Ala-SPTRA-NH2 (wild type enzyme, at pH 8.0, temperature not specified in the publication); Thermomonospora curvata [Knop 2017a]
- 0.58 mM for Abz-SALCSPTRA-NH2 (wild-type enzyme, 25掳C, 5 mM DTT, 50 mM EDTA, 50 mM NaCl, and 50 mM Tris路HCl, 0.005 mM CuSO4, pH 8.0); Thermomonospora curvata [Knop M.; Dang 2017]

kcat:
- 0.0001 s-1 for Abz-SAL-3-oxo-L-Ala-SPTRA-NH2 (mutant S266A, at pH 8.0, temperature not specified in the publication); Thermomonospora curvata [Knop 2017a]
- 0.00012 s-1 for Abz-ATTPLCGPSRASILSGR (pH 8.0, 25°C, mutant enzyme W228F); Thermomonospora curvata [Miarzlou 2019]
- 0.00042 s-1 for Abz-ATTPLCGPSRASILSGR (pH 8.0, 25°C, mutant enzyme S266A); Thermomonospora curvata [Miarzlou 2019]
- 0.001 s-1 for Abz-SALCSPTRA-NH2 (mutant enzyme S266A, 25掳C, 5 mM DTT, 50 mM EDTA, 50 mM NaCl, and 50 mM Tris路HCl, 0.005 mM CuSO4, pH 8.0); Thermomonospora curvata [Knop M.; Dang 2017]
- 0.01 s-1 for Abz-SALCSPTRA-NH2 (mutant enzyme C187A/C231A/C284S/C298A, 25掳C, 5 mM DTT, 50 mM EDTA, 50 mM NaCl, and 50 mM Tris路HCl, pH 8.0); Thermomonospora curvata [Knop 2015]
- 0.0233 s-1 for Abz-ATTPLCGPSRASILSGR (pH 8.0, 25°C, wild-type enzyme); Thermomonospora curvata [Miarzlou 2019]
- 0.027 s-1 for Abz-SAL-3-oxo-L-Ala-SPTRA-NH2 (wild type enzyme, at pH 8.0 and 25°C); Thermomonospora curvata [Knop 2017b]
- 0.027 s-1 for Abz-SAL-3-oxo-L-Ala-SPTRA-NH2 (wild type enzyme, at pH 8.0, temperature not specified in the publication); Thermomonospora curvata [Knop 2017a]
- 0.027 s-1 for Abz-SALCSPTRA-NH2 (wild-type enzyme, 25掳C, 5 mM DTT, 50 mM EDTA, 50 mM NaCl, and 50 mM Tris路HCl, 0.002 mM CuSO4, pH 8.0); Thermomonospora curvata [Knop 2015]
- 0.027 s-1 for Abz-SALCSPTRA-NH2 (wild-type enzyme, 25掳C, 5 mM DTT, 50 mM EDTA, 50 mM NaCl, and 50 mM Tris路HCl, 0.005 mM CuSO4, pH 8.0); Thermomonospora curvata [Knop M.; Dang 2017]
- 0.065 s-1 for Abz-SAL-3-oxo-L-Ala-SPTRA-NH2 (mutant C187A/C284S/C298A, at pH 8.0 and 25°C); Thermomonospora curvata [Knop 2017b]
- 0.07 s-1 for Abz-SAL-3-oxo-L-Ala-SPTRA-NH2 (mutant C187A/C231A/C284S/C298A, at pH 8.0 and 25°C); Thermomonospora curvata [Knop 2017b]
- 0.07 s-1 for Abz-SAL-3-oxo-L-Ala-SPTRA-NH2 (mutant C187A/C231A/C284S/C298A, at pH 8.0, temperature not specified in the publication); Thermomonospora curvata [Knop 2017a]
- 0.07 s-1 for Abz-SALCSPTRA-NH2 (mutant enzyme C187A/C231A/C284S/C298A, 25掳C, 5 mM DTT, 50 mM EDTA, 50 mM NaCl, and 50 mM Tris路HCl, 0.002 mM CuSO4, pH 8.0); Thermomonospora curvata [Knop 2015]
- 0.07 s-1 for Abz-SALCSPTRA-NH2 (mutant enzyme C187A/C231A/C284S/C298A, 25掳C, 5 mM DTT, 50 mM EDTA, 50 mM NaCl, and 50 mM Tris路HCl, 0.005 mM CuSO4, pH 8.0); Thermomonospora curvata [Knop M.; Dang 2017]
- 0.17 s-1 for Abz-SAL-3-oxo-L-Ala-SPTRA-NH2 (mutant Y273F, at pH 8.0 and 25°C); Thermomonospora curvata [Knop 2017b]
- 0.18 s-1 for Abz-SAL-3-oxo-L-Ala-SPTRA-NH2 (mutant C187A/C231A/Y273F/C284S/C298A, at pH 8.0 and 25°C); Thermomonospora curvata [Knop 2017b]

kcat/KM:
- 0.00011 mM-1 s-1 for Abz-SAL-3-oxo-L-Ala-SPTRA-NH2 (mutant S290K, at pH 8.0, temperature not specified in the publication); Thermomonospora curvata [Knop 2017a]
- 0.000317 mM-1 s-1 for Abz-ATTPLCGPSRASILSGR (pH 8.0, 25°C, mutant enzyme W228F); Thermomonospora curvata [Miarzlou 2019]
- 0.00082 mM-1 s-1 for Abz-ATTPLCGPSRASILSGR (pH 8.0, 25°C, mutant enzyme S266A); Thermomonospora curvata [Miarzlou 2019]
- 0.00082 mM-1 s-1 for Abz-SAL-3-oxo-L-Ala-SPTRA-NH2 (mutant S266A, at pH 8.0, temperature not specified in the publication); Thermomonospora curvata [Knop 2017a]
- 0.0101 mM-1 s-1 for Abz-SALCSPTRA-NH2 (mutant enzyme S290K, 25掳C, 5 mM DTT, 50 mM EDTA, 50 mM NaCl, and 50 mM Tris路HCl, 0.005 mM CuSO4, pH 8.0); Thermomonospora curvata [Knop M.; Dang 2017]
- 0.045 mM-1 s-1 for Abz-ATTPLCGPSRASILSGR (pH 8.0, 25°C, wild-type enzyme); Thermomonospora curvata [Miarzlou 2019]
- 0.048 mM-1 s-1 for Abz-SAL-3-oxo-L-Ala-SPTRA-NH2 (wild type enzyme, at pH 8.0, temperature not specified in the publication); Thermomonospora curvata [Knop 2017a]
- 0.0483 mM-1 s-1 for Abz-SAL-3-oxo-L-Ala-SPTRA-NH2 (wild type enzyme, at pH 8.0 and 25°C); Thermomonospora curvata [Knop 2017b]
- 0.233 mM-1 s-1 for Abz-SAL-3-oxo-L-Ala-SPTRA-NH2 (mutant C187A/C284S/C298A, at pH 8.0 and 25°C); Thermomonospora curvata [Knop 2017b]
- 0.316 mM-1 s-1 for Abz-SAL-3-oxo-L-Ala-SPTRA-NH2 (mutant Y273F, at pH 8.0 and 25°C); Thermomonospora curvata [Knop 2017b]
- 0.333 mM-1 s-1 for Abz-SAL-3-oxo-L-Ala-SPTRA-NH2 (mutant C187A/C231A/C284S/C298A, at pH 8.0 and 25°C); Thermomonospora curvata [Knop 2017b]
- 0.333 mM-1 s-1 for Abz-SAL-3-oxo-L-Ala-SPTRA-NH2 (mutant C187A/C231A/C284S/C298A, at pH 8.0, temperature not specified in the publication); Thermomonospora curvata [Knop 2017a]
- 0.333 mM-1 s-1 for Abz-SALCSPTRA-NH2 (mutant enzyme C187A/C231A/C284S/C298A, 25掳C, 5 mM DTT, 50 mM EDTA, 50 mM NaCl, and 50 mM Tris路HCl, 0.005 mM CuSO4, pH 8.0); Thermomonospora curvata [Knop M.; Dang 2017]
- 1.7 mM-1 s-1 for Abz-SALCSPTRA-NH2 (wild-type enzyme, 25掳C, 5 mM DTT, 50 mM EDTA, 50 mM NaCl, and 50 mM Tris路HCl, pH 8.0); Thermomonospora curvata [Knop 2015]
- 1.833 mM-1 s-1 for Abz-SAL-3-oxo-L-Ala-SPTRA-NH2 (mutant C187A/C231A/Y273F/C284S/C298A, at pH 8.0 and 25°C); Thermomonospora curvata [Knop 2017b]
- 17 mM-1 s-1 for Abz-SALCSPTRA-NH2 (mutant enzyme C187A/C231A/C284S/C298A, 25掳C, 5 mM DTT, 50 mM EDTA, 50 mM NaCl, and 50 mM Tris路HCl, pH 8.0); Thermomonospora curvata [Knop 2015]
- 333.3 mM-1 s-1 for Abz-SALCSPTRA-NH2 (mutant enzyme C187A/C231A/C284S/C298A, 25掳C, 5 mM DTT, 50 mM EDTA, 50 mM NaCl, and 50 mM Tris路HCl, 0.002 mM CuSO4, pH 8.0); Thermomonospora curvata [Knop 2015]
- 48.3 mM-1 s-1 for Abz-SALCSPTRA-NH2 (wild-type enzyme, 25掳C, 5 mM DTT, 50 mM EDTA, 50 mM NaCl, and 50 mM Tris路HCl, 0.002 mM CuSO4, pH 8.0); Thermomonospora curvata [Knop 2015]
- 48.33 mM-1 s-1 for Abz-SALCSPTRA-NH2 (wild-type enzyme, 25掳C, 5 mM DTT, 50 mM EDTA, 50 mM NaCl, and 50 mM Tris路HCl, 0.005 mM CuSO4, pH 8.0); Thermomonospora curvata [Knop M.; Dang 2017]
- 8.17 mM-1 s-1 for Abz-SALCSPTRA-NH2 (mutant enzyme S266A, 25掳C, 5 mM DTT, 50 mM EDTA, 50 mM NaCl, and 50 mM Tris路HCl, 0.005 mM CuSO4, pH 8.0); Thermomonospora curvata [Knop M.; Dang 2017]

Function:
- malfunction (enzyme dysfunction causes a lysosomal storage disorder known as multiple sulfatase deficiency, where all sulfatases either lack or suffer from a severely reduced, catalytic activity caused by incomplete generation of formylglycine); Homo sapiens [Bojarova 2008]
- malfunction (multiple sulfatase deficiency is caused by mutations in the SUMF1 gene encoding the formylglycine-generating enzyme); Homo sapiens [Schlotawa 2008]
- malfunction (structural distortions due to missense mutations in human formylglycine-generating enzyme lead to multiple sulfatase deficiency); Homo sapiens [Meshach Paul 2017]
- malfunction enzyme inactivity results in multiple sulfatase deficiency, a fatal autosomal recessive syndrome; Homo sapiens [Dierks 2005b]
- metabolism (enzyme overexpression stimulates the generation of catalytically active sulfatases); Homo sapiens [Mariappan 2005]
- metabolism (the enzyme posttranslationally activates sulfatases by generating formylglycine in their catalytic sites); Homo sapiens [Schlotawa 2008]
- physiological function (the enzyme is required for the posttranslational activation of type I sulfatases by oxidation of an active-site cysteine to Ca-formylglycine); Streptomyces coelicolor [Appel 2019]

Expression:
- down-regulated (the expression of endogenous enzyme is particularly low in human brain); Homo sapiens [Takakusaki 2005]

Localisation:
- endoplasmic reticulum; Bos taurus, Homo sapiens [Dierks 2003a, Dierks 2005a, Schlotawa 2013, Gande 2008, Peng 2015, Schlotawa 2008, Dickmanns 2005, Mariappan 2008a, Mariappan 2008b, Ennemann 2013, Roeser 2006]
- endoplasmic reticulum (luminal side); Bos taurus [Fey 2001]

Source tissue:
- fibroblast; Homo sapiens [Schlotawa 2013, Mariappan 2008a]
- HEK-293 cell; Homo sapiens [Ennemann 2013]
- HeLa cell; Homo sapiens [Ennemann 2013]
- HT-1080 cell; Homo sapiens [Schlotawa 2013, Gande 2008, Schlotawa 2008, Mariappan 2008a, Mariappan 2008b, Ennemann 2013, Roeser 2006]
- pancreas; Bos taurus [Fey 2001]
- skin fibroblast; Homo sapiens [Mariappan 2005]
- testis; Bos taurus [Dierks 2003a]

Post-translational modification:
- glycoprotein; Homo sapiens [Mariappan 2008b]
- glycoprotein N-glycosylation at Asn141; Homo sapiens [Dierks 2005b]

Variants:
- A177P (the mutant shows 0.6% of wild type activity); Homo sapiens [Schlotawa 2008]
- A177P (the mutation is associated with multiple sulfatase deficiency); Homo sapiens [Meshach Paul 2017]
- A177P the mutant show reduced enzyme activity; Homo sapiens [Dierks 2005b]
- A279V (the mutant shows 22.9% of wild type activity); Homo sapiens [Schlotawa 2008]
- A279V (the mutation is associated with multiple sulfatase deficiency); Homo sapiens [Meshach Paul 2017]
- A279V the mutant show reduced enzyme activity; Homo sapiens [Dierks 2005b]
- A348P (the mutation is associated with multiple sulfatase deficiency); Homo sapiens [Meshach Paul 2017]
- A348P the mutant show reduced enzyme activity; Homo sapiens [Dierks 2005b]
- C187A (the mutation leads to an increase of enzyme activity); Thermomonospora curvata [Knop 2017b]
- C187A/C231A/C284S/C298A (increased activity); Thermomonospora curvata [Knop M.; Dang 2017]
- C187A/C231A/C284S/C298A (ten-fold increased activity compared to wild-type); Thermomonospora curvata [Knop 2015]
- C187A/C231A/C284S/C298A (the mutant shows increased activity compared to the wild type enzyme); Thermomonospora curvata [Knop 2017a]
- C187A/C231A/C284S/C298A (the mutations lead to an increase of enzyme activity); Thermomonospora curvata [Knop 2017b]
- C187A/C231A/Y273F/C284S/C298A (the mutations lead to an increase of enzyme activity); Thermomonospora curvata [Knop 2017b]
- C187A/C284S/C298A (the mutations lead to an increase of enzyme activity); Thermomonospora curvata [Knop 2017b]
- C218Y (the mutation is associated with multiple sulfatase deficiency); Homo sapiens [Meshach Paul 2017]
- C218Y the mutant show reduced enzyme activity; Homo sapiens [Dierks 2005b]
- C263S (inactive); Mycobacterium tuberculosis, Streptomyces coelicolor [Carlson 2008b]
- C269S (almost no activity); Thermomonospora curvata [Knop M.; Dang 2017]
- C274S (almost no activity); Thermomonospora curvata [Knop M.; Dang 2017]
- C274S (inactive); Thermomonospora curvata [Knop 2017a]
- C296S (inactive); Thermomonospora curvata [Knop 2017a]
- C298A (the in vitro activity is not affected by the mutation); Thermomonospora curvata [Knop 2017b]
- C336R (the mutation is associated with multiple sulfatase deficiency); Homo sapiens [Meshach Paul 2017]
- C336R the mutant show reduced enzyme activity; Homo sapiens [Dierks 2005b]
- C336S (active site mutant); Homo sapiens [Roeser 2006]
- C336S (inactive); Homo sapiens [Roeser 2007]
- C341S (active site mutant); Homo sapiens [Roeser 2006]
- C346W the mutant show reduced enzyme activity; Homo sapiens [Dierks 2005b]
- E130D (the mutation is associated with multiple sulfatase deficiency); Homo sapiens [Schlotawa 2013, Meshach Paul 2017]
- G247R the mutant show reduced enzyme activity; Homo sapiens [Dierks 2005b]
- G263V the mutant show reduced enzyme activity; Homo sapiens [Dierks 2005b]
- N259I (the mutation is associated with multiple sulfatase deficiency); Homo sapiens [Meshach Paul 2017]
- N259I the mutant show reduced enzyme activity; Homo sapiens [Dierks 2005b]
- P266L (the mutation is associated with multiple sulfatase deficiency); Homo sapiens [Meshach Paul 2017]
- P266L the mutant show reduced enzyme activity; Homo sapiens [Dierks 2005b]
- R224W (the mutation is associated with multiple sulfatase deficiency); Homo sapiens [Meshach Paul 2017]
- R224W the mutant show reduced enzyme activity; Homo sapiens [Dierks 2005b]
- R345C (the mutation is associated with multiple sulfatase deficiency); Homo sapiens [Meshach Paul 2017]
- R345C the mutant show reduced enzyme activity; Homo sapiens [Dierks 2005b]
- R349Q (the mutation is associated with multiple sulfatase deficiency); Homo sapiens [Meshach Paul 2017]
- R349Q the mutant show reduced enzyme activity; Homo sapiens [Dierks 2005b]
- R349W (the mutant shows 0.5% of wild type activity); Homo sapiens [Schlotawa 2008]
- R349W (the mutation is associated with multiple sulfatase deficiency); Homo sapiens [Meshach Paul 2017]
- R349W the mutant show reduced enzyme activity; Homo sapiens [Dierks 2005b]
- R364C the mutant show reduced enzyme activity; Homo sapiens [Dierks 2005b]
- S155P (the mutation is associated with multiple sulfatase deficiency); Homo sapiens [Meshach Paul 2017]
- S155P the mutant show reduced enzyme activity; Homo sapiens [Dierks 2005b]
- S234R the mutant show reduced enzyme activity; Homo sapiens [Dierks 2005b]
- S266A (kcat/Km of the mutant enzyme is fold lower than the wild-type value); Thermomonospora curvata [Miarzlou 2019]
- S266A (reduced activity); Thermomonospora curvata [Knop M.; Dang 2017]
- S266A (the mutant shows reduced activity compared to the wild type enzyme); Thermomonospora curvata [Knop 2017a]
- S290K (reduced activity); Thermomonospora curvata [Knop M.; Dang 2017]
- S290K (the mutant shows very low activity compared to the wild type enzyme); Thermomonospora curvata [Knop 2017a]
- W179S (the mutant shows 2.7% of wild type activity); Homo sapiens [Schlotawa 2008]
- W179S (the mutation is associated with multiple sulfatase deficiency); Homo sapiens [Meshach Paul 2017]
- W179S the mutant show reduced enzyme activity; Homo sapiens [Dierks 2005b]
- W228F (kcat/Km of the mutant enzyme is fold lower than the wild-type value); Thermomonospora curvata [Miarzlou 2019]
- Y273F (the mutation leads to an increase of enzyme activity); Thermomonospora curvata [Knop 2017b]

References:
[Dierks 2003a] Dierks, T.; Schmidt, B.; Borissenko, L.V; Peng, J.; Preusser, A.; Mariappan, M.; von Figura, K. Multiple sulfatase deficiency is caused by mutations in the gene encoding the human C(alpha)-formylglycine generating enzyme (2003), Cell, 113, 435-44.
[Dierks 2003b] Dierks, T.; Schmidt, B.; Borissenko, L.V; Peng, J.; Preusser, A.; Mariappan, M.; von Figura, K. Multiple sulfatase deficiency is caused by mutations in the gene encoding the human C(alpha)-formylglycine generating enzyme (2003), Cell, 113, 435-444.
[Dierks 2005a] Dierks, T.; Dickmanns, A.; Preusser-Kunze, A.; Schmidt, B.; Mariappan. M.; von Figura, K.; Ficner, R.; Rudolph, M.G. Molecular Basis or Multiple Sulfatase Deficiency and Mechanism for Formylglycine Generation of the Human Formylglycine-Generating Enzyme (2005), Cell, 121, 541-552.
[Knop 2015] Knop, M.; Engi, P.; Lemnaru, R.; Seebeck, F.P. In Vitro Reconstitution of Formylglycine-Generating Enzymes Requires Copper(I) (2015), ChemBioChem, 16, 2147-2150.
[Knop M.; Dang 2017] Knop M.; Dang, T.Q.; Jeschke, G.; Seebeck, F.P. Copper is a Cofactor of the Formylglycine-Generating Enzyme (2017), ChemBioChem, 18, 161-165.
[Carlson 2008a] Carlson, B.L.; Ballister, E.R.; Skordalakes, E.; King, D.S.; Breidenbac,h M.A.; Gilmore, S.A.; Berger, J.M.; Bertozzi, C.R. Function and structure of a prokaryotic formylglycine-generating enzyme (2008), J. Biol. Chem., 283, 20117-20125.
[Fey 2001] Fey, J.; Balleininger, M.; Borissenko, L.V.; Schmidt, B.; von Figura, K.; Dierks, T. Characterization of posttranslational formylglycine formation by luminal components of the endoplasmic reticulum (2001), J. Biol.Chem., 276, 47021-47028.
[Roeser 2007] Roeser, D.; Schmidt, B.; Preusser-Kunze, A.; Rudolph, M.G. Probing the oxygen-binding site of the human formylglycine-generating enzyme using halide ions (2007), Acta Crystallogr. Sect. D, 63, 621-627 .
[Meury 2017] Meury, M.; Knop, M.; Seebeck, F.P. Structural basis for copper-oxygen mediated C-H bond activation by the formylglycine-generating enzyme (2017), Angew. Chem. Int. Ed. Engl., 56, 8115-8119 .
[Grove 2008] Grove, T.L.; Lee, K.H.; St Clair, J.; Krebs, C.; Booker, S.J. In vitro characterization of AtsB, a radical SAM formylglycine-generating enzyme that contains three [4Fe-4S] clusters (2008), Biochemistry, 47, 7523-7538 .
[Dierks 2005b] Dierks, T.; Dickmanns, A.; Preusser-Kunze, A.; Schmidt, B.; Mariappan, M.; von Figura, K.; Ficner, R.; Rudolph, M.G. Molecular basis for multiple sulfatase deficiency and mechanism for formylglycine generation of the human formylglycine-generating enzyme (2005), Cell, 121, 541-552 .
[Knop 2017a] Knop, M.; Dang, T.Q.; Jeschke, G.; Seebeck, F.P. Copper is a cofactor of the formylglycine-generating enzyme (2017), ChemBioChem, 18, 161-165 .
[Knop 2017b] Knop, M.; Lemnaru, R.; Seebeck, F.P. Mutation of conserved residues increases in vitro activity of the formylglycine-generating enzyme (2017), ChemBioChem, 18, 1755-1761 .
[Bojarova 2008] Bojarova, P.; Williams, S. Sulfotransferases, sulfatases and formylglycine-generating enzymes a sulfation fascination (2008), Curr. Opin. Chem. Biol., 12, 573-581 .
[Schlotawa 2013] Schlotawa, L.; Radhakrishnan, K.; Baumgartner, M.; Schmid, R.; Schmidt, B.; Dierks, T.; Gaertner, J. Rapid degradation of an active formylglycine generating enzyme variant leads to a late infantile severe form of multiple sulfatase deficiency (2013), Eur. J. Hum. Genet., 21, 1020-1023 .
[Gande 2008] Gande, S.L.; Mariappan, M.; Schmidt, B.; Pringle, T.H.; von Figura, K.; Dierks, T. Paralog of the formylglycine-generating enzyme - retention in the endoplasmic reticulum by canonical and noncanonical signals (2008), FEBS J., 275, 1118-1130 .
[Peng 2015] Peng, J.; Alam, S.; Radhakrishnan, K.; Mariappan, M.; Rudolph, M.G.; May, C.; Dierks, T.; von Figura, K.; Schmidt, B. Eukaryotic formylglycine-generating enzyme catalyses a monooxygenase type of reaction (2015), FEBS J., 282, 3262-3274 .
[Takakusaki 2005] Takakusaki, Y.; Hisayasu, S.; Hirai, Y.; Shimada, T. Coexpression of formylglycine-generating enzyme is essential for synthesis and secretion of functional arylsulfatase A in a mouse model of metachromatic leukodystrophy (2005), Hum. Gene Ther., 16, 929-936 .
[Schlotawa 2008] Schlotawa, L.; Steinfeld, R.; von Figura, K.; Dierks, T.; Gaertner, J. Molecular analysis of SUMF1 mutations stability and residual activity of mutant formylglycine-generating enzyme determine disease severity in multiple sulfatase deficiency (2008), Hum. Mutat., 29, 205 .
[Mariappan 2005] Mariappan, M.; Preusser-Kunze, A.; Balleininger, M.; Eiselt, N.; Schmidt, B.; Gande, S.L.; Wenzel, D.; Dierks, T.; von Figura, K. Expression, localization, structural, and functional characterization of pFGE, the paralog of the Calpha-formylglycine-generating enzyme (2005), J. Biol. Chem., 280, 15173-15179 .
[Dickmanns 2005] Dickmanns, A.; Schmidt, B.; Rudolph, M.G.; Mariappan, M.; Dierks, T.; von Figura, K.; Ficner, R. Crystal structure of human pFGE, the paralog of the Calpha-formylglycine-generating enzyme (2005), J. Biol. Chem., 280, 15180-15187 .
[Mariappan 2008a] Mariappan, M.; Gande, S.L.; Radhakrishnan, K.; Schmidt, B.; Dierks, T.; von Figura, K. The non-catalytic N-terminal extension of formylglycine-generating enzyme is required for its biological activity and retention in the endoplasmic reticulum (2008), J. Biol. Chem., 283, 11556-11564 .
[Carlson 2008b] Carlson, B.L.; Ballister, E.R.; Skordalakes, E.; King, D.S.; Breidenbach, M.A.; Gilmore, S.A.; Berger, J.M.; Bertozzi, C.R. Function and structure of a prokaryotic formylglycine-generating enzyme (2008), J. Biol. Chem., 283, 20117-20125 .
[Mariappan 2008b] Mariappan, M.; Radhakrishnan, K.; Dierks, T.; Schmidt, B.; von Figura, K. ERp44 mediates a thiol-independent retention of formylglycine-generating enzyme in the endoplasmic reticulum (2008), J. Biol. Chem., 283, 6375-6383 .
[Ennemann 2013] Ennemann, E.C.; Radhakrishnan, K.; Mariappan, M.; Wachs, M.; Pringle, T.H.; Schmidt, B.; Dierks, T. Proprotein convertases process and thereby inactivate formylglycine-generating enzyme (2013), J. Biol. Chem., 288, 5828-5839 .
[Holder 2015] Holder, P.G.; Jones, L.C.; Drake, P.M.; Barfield, R.M.; Banas, S.; de Hart, G.W.; Baker, J.; Rabuka, D. Reconstitution of formylglycine-generating enzyme with copper(II) for aldehyde tag conversion (2015), J. Biol. Chem., 290, 15730-15745 .
[Meshach Paul 2017] Meshach Paul, D.; Chadah, T.; Senthilkumar, B.; Sethumadhavan, R.; Rajasekaran, R. Structural distortions due to missense mutations in human formylglycine-generating enzyme leading to multiple sulfatase deficiency (2017), J. Biomol. Struct. Dyn., 36, 3575-3585.
[Roeser 2006] Roeser, D.; Preusser-Kunze, A.; Schmidt, B.; Gasow, K.; Wittmann, J.G.; Dierks, T.; von Figura, K.; Rudolph, M.G. A general binding mechanism for all human sulfatases by the formylglycine-generating enzyme (2006), Proc. Natl. Acad. Sci. USA, 103, 81-86 .
[Krueger 2018] Krueger, T.; Weiland, S.; Falck, G.; Gerlach, M.; Boschanski, M.; Alam, S.; Mueller, K.M.; Dierks, T.; Sewald, N. Two-fold bioorthogonal derivatization by different formylglycine-generating enzymes (2018), Angew. Chem. Int. Ed. Engl., 57, 7245-7249 .
[Boschanski 2021] Boschanski, M.; Krueger, T.; Karsten, L.; Falck, G.; Alam, S.; Gerlach, M.; Mueller, B.; Mueller, K.M.; Sewald, N.; Dierks, T. Site-specific conjugation strategy for dual antibody-drug conjugates using aerobic formylglycine-generating enzymes (2021), Bioconjug. Chem., 32, 1167-1174 .
[Krueger 2019] Krueger, T.; Dierks, T.; Sewald, N. Formylglycine-generating enzymes for site-specific bioconjugation (2019), Biol. Chem., 400, 289-297 .
[Miarzlou 2019] Miarzlou, D.A.; Leisinger, F.; Joss, D.; Haeussinger, D.; Seebeck, F.P. Structure of formylglycine-generating enzyme in complex with copper and a substrate reveals an acidic pocket for binding and activation of molecular oxygen (2019), Chem. Sci., 10, 7049-7058 .
[Appel 2019] Appel, M.J.; Meier, K.K.; Lafrance-Vanasse, J.; Lim, H.; Tsai, C.L.; Hedman, B.; Hodgson, K.O.; Tainer, J.A.; Solomon, E.I.; Bertozzi, C.R. Formylglycine-generating enzyme binds substrate directly at a mononuclear Cu(I) center to initiate O2 activation (2019), Proc. Natl. Acad. Sci. USA, 116, 5370-5375 .